Organism: Homo sapiens

Steps in order:

Step 1. TNF:TNFR1:TRADD:TRAF2:RIPK1 recruits BIRC2/3 (cIAP1/2)
Activation of tumor necrosis factor receptor 1 (TNFR1) stimulates the formation of complex that consists of TNFR1, TNFR-associated via death domain (TRADD), RIPK1, TNFR-associated factor 2 (TRAF2) and cellular inhibitor of apoptosis (BIRC2/3 also known as cIAP1/2). TRAF2 and BIRC (cIAP1) were found to form a complex in solution (Zheng et al. 2010), suggesting that TNFR1:TRADD:RIPK1 receptor complex recruits the TRAF2:BIRC complex. Following TNF-α stimulation, RIPK1 is promptly K63-ubiquitinated at Lys377 residue by E3 ubiquitin ligases, such as BIRC2/3, to allow recruitment of the TAB2:TAK1 complex, the LUBAC and the IKK complex and eventually to stimulate the canonical NFkB activation.
Inputs: TNF-α:TNFR1:TRADD:RIPK1:TRAF2 [plasma membrane] + BIRC2,3,4 [cytosol]
Outputs: TNF-α:TNFR1:TRADD:RIP1:TRAF2:BIRC2/3 [plasma membrane]
Activated by: TRAF1 [cytosol]
Where:
  TNF-α:TNFR1:TRADD:RIPK1:TRAF2 = complex of TNF-α trimer:TNFR1 trimer, 3 TRAF2, RIPK1, 3 TRADD
  TNF-α trimer:TNFR1 trimer = any of TNF-α:TNFR1, soluble TNF-α:TNFR1
  TNF-α:TNFR1 = complex of TNF(1-233) trimer, 3 TNFRSF1A(30-45)
  TNF(1-233) trimer = complex of 3 TNF-a
  soluble TNF-α:TNFR1 = complex of TNF-α trimer, soluble form, 3 TNFRSF1A(30-45)
  TNF-α trimer, soluble form = complex of 3 TNF(77-233)
  BIRC2,3,4 = any of BIRC2, BIRC3, XIAP
  TNF-α:TNFR1:TRADD:RIP1:TRAF2:BIRC2/3 = complex of TNF-α:TNFR1:TRADD:RIPK1:TRAF2, BIRC2,3,4
Evidence (PubMed): 20385093, 16282325
Follows, from another pathway: TNF:TNFR1 binds TRADD, TRAF2 and RIPK1
Leads to: step 2

Step 2. BIRC(cIAP1/2) ubiquitinates RIPK1
Receptor-interacting protein 1 (RIPK1) polyubiquitination is required for the recruitment of the downstream signaling complexes such as the IkB kinase (IKK) complex in the response to TNFR1 stimulation (Ea CK et al. 2006; Blackwell K et al. 2013). RIPK1 is polyubiquitinated at Lys377 (K377, equivalent to K376 of mouse RIPK1) (Ea CK et al. 2006). A point mutation of RIPK1 at Lys377 (K377R) was found to abolish its polyubiquitination and prevent the recruitment and activation of IKK and the TGF-β activated kinase 1 (TAK1) complex (Ea CK et al. 2006). TNFα-induced recruitment of the IKK complex to TNFR1 is completely impaired, recruitment of TAK1 is severely reduced, and recruitment of the LUBAC E3 ligase complex, is also reduced in human RIPK1-deficient Jukart T-cells (Blackwell K et al. 2013). In vivo studies showed that RIPK1 K376R mutation activated cell death resulting in embryonic lethality in mice (Tang Y et al. 2019; Zhang X et al. 2019; Kist M et al. 2021). These data suggest that K63-linked ubiquitylation of RIPK1 at K377 prevents TNF-induced cell death.
Several E3 ligases are involved in TNF-α signaling to initiate an immediate and effective host response to infection or injury. Among them are anti-apoptotic regulators BIRC2 and BIRC3, also known as inhibitor of apoptosis proteins (cIAP1/2). BIRC2/3 were found to constitutively associate with TRAF2 and via TRAF2 they were recruited to the TNFR1 signaling complex (Samuel T et al. 2006; Bertrand et al, 2008; Varfolomeev E et al, 2008). BIRC2/3 can directly ubiquitinate RIPK1 within the TNFR1 receptor complex allowing it to bind to the TAB2:TAK1 complex, a process reversed by the deubiquitinase CYLD and A20 (Bertrand et al, 2008; Varfolomeev et al, 2008; Moquin DM et al. 2013; Shembade N et al. 2010; Wertz IE et al. 2004). In conjunction with the ubiquitin conjugating enzyme (E2) enzyme UbcH5a, BIRC2/3 was shown to mediate polymerization of both K63-linked and linear Met1-linked chains on RIPK1 (Varfolomeev E et al, 2008; Bertrand et al, 2008; Blackwell K et al. 2013). TRAF2 promotes BIRC-mediated linear and K63-linked ubiquitination of RIP1 (Blackwell K et al. 2013). K11-linked polyubiquitination of RIPK1 may also depend on BIRC2 and BIRC3 (Dynek JN et al. 2010).
Inputs: TNF-α:TNFR1:TRADD:RIP1:TRAF2:BIRC2/3 [plasma membrane] + K63polyUb [cytosol]
Outputs: TNF-α:TNFR1:TRADD:K63polyUb-RIPK1:BIRC2,3,4 [plasma membrane]
Catalyst: TNF-α:TNFR1:TRADD:RIP1:TRAF2:BIRC2/3 [plasma membrane], ubiquitin-protein transferase activity (active unit: BIRC2,3,4) (EC 6.3.2.19)
Where:
  TNF-α:TNFR1:TRADD:K63polyUb-RIPK1:BIRC2,3,4 = complex of TNF-α trimer:TNFR1 trimer, 3 TRAF2, K63polyUb-RIPK1, 3 TRADD, BIRC2,3,4
  K63polyUb-RIPK1: with ubiquitinylated lysine at 377
Evidence (PubMed): 24098568, 31519886, 18570872, 15258597, 16603398, 20185725, 18621737, 20385093, 21113135, 16282325, 31519887, 32999468, 23459942
Leads to: step 5, step 3
Leads on, in another pathway, to: K63polyUb-RIPK1 is deubiquitinated; CLIP3 and CYLD bind TNF signaling complex

Step 3. TNF:TNFR1:TRADD:TRAF2:RIPK1 binds LUBAC
Ubiquitinated TRAF2 and BIRC2/3 were reported to recruit an additional E3 ligase complex, the linear ubiquitin (Ub) chain assembly complex (LUBAC). LUBAC is thought to bind K63 chains on BIRC2/3 but produce Met1 (M1)-linked (also known as linear) Ub chains to facilitate recruitment and Met1-linked ubiquitination of NEMO (IKBKG), the regulatory subunit of the IKK complex (Haas TL et al. 2009). LUBAC enhances NEMO interaction with the TNFR1 receptor signaling complex and thus IKK complex, stabilizes this protein complex, and promotes efficient TNF-induced activation of NFkappaB resulting in apoptosis inhibition (Haas TL et al. 2009)
LUBAC consists of the chain-assembling E3 ligase HOIP as well as HOIL-1 and SHARPIN (Kirisako T et al. 2006; Walczak H et al. 2012). Importantly, deletion of the LUBAC component SHARPIN in mice or mutation of HOIL-1 in humans, lead to hyperinflammatory phenotypes, indicating key roles of LUBAC and linear Ub chains in the response to infection and inflammation (Gerlach B et al. 2011; Ikeda F et al. 2011; Tokunaga F et al. 2011; Boisson B et al. 2012).
HOIP belongs to the RING-between-RING (RBR) family of E3 ligases and is the catalytic component of LUBAC (Spratt DE et al. 2014). RBR E3 ligase domain and a conserved C-terminal extension of HOIP are responsible for assembling Met1-linked chains (Smit JJ et al., 2012; Stieglitz B et al. 2012 and 2013). HOIP was reported to act as RING/HECT hybrids, employing RING1 to recognize ubiquitin-loaded E2 while a conserved cysteine in RING2 domain subsequently forms a thioester intermediate with the transferred or “donor” ubiquitin (Stieglitz B et al. 2013). A Ub-associated (UBA) domain mediates interactions with HOIL-1L (Yagi H et al. 2012), while N-terminal PUB domain may be involved in interaction with regulatory proteins such as OTULIN to control NFkappaB signaling (Elliott PR et al. 2014). HOIP also comprises several NPL4 zinc finger (NZF) Ub binding domains (UBDs) that target it to ubiquitinated proteins (Haas et al. 2009; Fujita H et al. 2014).
Structural analysis revealed that NZF1 of HOIP can simultaneously bind both leucine zipper (CoZi) domains of NEMO (IKBKG) and ubiquitin and that both interactions are involved in TNF α-mediated NFkappaB activation (Fujita H et al. 2014). In addition, NEMO (IKBKG) ubiquitination required RBR domain of HOIL-1L (Smit JJ et al. 2013).
Inputs: TNF-α:TNFR1:TRADD:K63polyUb-RIPK1:BIRC2,3,4 [plasma membrane] + LUBAC [cytosol]
Outputs: TNF:TNFR1:TRADD:TRAF2:BIRC2/3:K63polyUB-RIP1:LUBAC [plasma membrane]
Where:
  LUBAC = complex of RBCK1, RNF31, SHARPIN
  TNF:TNFR1:TRADD:TRAF2:BIRC2/3:K63polyUB-RIP1:LUBAC = complex of TNF-α:TNFR1:TRADD:K63polyUb-RIPK1:BIRC2,3,4, LUBAC
Evidence (PubMed): 22420778, 21455181, 24030825, 23104095, 24576094, 17006537, 21455180, 24141947, 20005846, 22863777, 22430200, 22791023, 24469399, 21455173
Leads to: step 4, step 5
Leads on, in another pathway, to: LUBAC ubiquitinates RIPK1 at K627

Step 4. TNF:TNFR1:TRADD:TRAF2:K63polyUb-RIPK1:BIRC2,3:LUBAC recruits IKKA:IKBKB:IKBKG
K63-polyubiquitinated RIPK1 binds to IKBKG (NEMO), resulting in the recruitment of the IKK complex to the TNF-alpha receptor 1 (TNFR1) signaling complex (Ea CK et al. 2006).
In addition, the linear polyubiquitination has been implicated in the NF-kappa-B activation. The linear ubiquitin chain assembly complex (LUBAC) ligase consisting of HOIL-1L, HOIP, and SHARPIN, specifically generates linear polyubiquitin chains (Kirisako T et al. 2006; Walczak H et al. 2012). IKBKG (NEMO), a regulatory component of the IκB kinase (IKK) complex, is a substrate of LUBAC. LUBAC-mediated IKBKG ubiquitination enhances IKBKG interaction with the TNFR1 complex and stabilizes this protein complex to promote activation of NF-kappa-B (Haas TL et al. 2009).
Structural analysis revealed that NPL4 zinc finger 1 (NZF1) of HOIP can simultaneously bind both leucine zipper domains of NEMO (IKBKG) and ubiquitin and that both interactions are involved in the TNF alpha-mediated NF-kappa-B activation (Fujita H et al. 2014). In addition, NEMO (IKBKG) ubiquitination required RING-between-RING (RBR) domain of HOIL-1L (Smit JJ et al. 2013)
Inputs: TNF:TNFR1:TRADD:TRAF2:BIRC2/3:K63polyUB-RIP1:LUBAC [plasma membrane] + CHUK:IKBKB:IKBKG [cytosol]
Outputs: TNFα:TNFR1:TRADD:K63polyUb-RIPK1:BIRC2/3:CHUK:IKBKB:IKBKG [plasma membrane]
Activated by: TNF-alpha:TNFR1:TRADD:K63,M1polyUb-RIPK1:BIRC2,3,4:LUBAC [plasma membrane] (active unit: LUBAC)
Inhibited by: RACK1 [cytosol] | OPTN:polyUb-RIPK1:TNFR1 complex [plasma membrane] (active unit: OPTN) | RIPK1 deubiquitinases [cytosol]
Where:
  CHUK:IKBKB:IKBKG = complex of CHUK, IKBKG, IKBKB
  TNFα:TNFR1:TRADD:K63polyUb-RIPK1:BIRC2/3:CHUK:IKBKB:IKBKG = complex of TNF:TNFR1:TRADD:TRAF2:BIRC2/3:K63polyUB-RIP1:LUBAC, CHUK:IKBKB:IKBKG
  TNF-alpha:TNFR1:TRADD:K63,M1polyUb-RIPK1:BIRC2,3,4:LUBAC = complex of TNF-α trimer:TNFR1 trimer, 3 TRAF2, K63,M1polyUb-RIPK1, LUBAC, 3 TRADD, BIRC2,3,4
  K63,M1polyUb-RIPK1: with ubiquitinylated lysine at 377, ubiquitinylated lysine at 627
  OPTN:polyUb-RIPK1:TNFR1 complex = complex of TNF:TNFR1:TRADD:TRAF2:BIRC2/3:polyUb-RIPK1:LUBAC, OPTN
  TNF:TNFR1:TRADD:TRAF2:BIRC2/3:polyUb-RIPK1:LUBAC = any of TNF-alpha:TNFR1:TRADD:K63,M1polyUb-RIPK1:BIRC2,3,4:LUBAC, TNF:TNFR1:TRADD:TRAF2:BIRC2/3:K63polyUB-RIP1:LUBAC, TNF-alpha:TNFR1:TRADD:K63,M1polyUb-RIPK1:BIRC2,3,4:LUBAC:SPATA2:CYLD
  TNF-alpha:TNFR1:TRADD:K63,M1polyUb-RIPK1:BIRC2,3,4:LUBAC:SPATA2:CYLD = complex of TNF-α trimer:TNFR1 trimer, 3 TRAF2, CYLD:SPATA2:LUBAC, K63,M1polyUb-RIPK1, 3 TRADD, BIRC2,3,4
  CYLD:SPATA2:LUBAC = complex of 2 CYLD, 2 SPATA2, 2 LUBAC
  RIPK1 deubiquitinases = any of CYLD, TNFAIP3, USP4, USP21, USP2, OTUD7B, OTUD1
Evidence (PubMed): 22420778, 24030825, 16603398, 17006537, 24469399, 20005846

Step 5. TNF:TNFR1:TRADD:TRAF2:K63polyUb-RIPK1:BIRC2/3:LUBAC recruits TAK1 complex
Polyubiquitinated RIPK1 binds to TAB2 resulting in the recruitment of the TAB2:TAK1 complex. The K63-linked ubiqitination on Lys377 of RIPK1 was shown to mediate the association of RIPK1 with the TAB2:TAK1 complex (Li H et al. 2006)
Inputs: TAB1:TAB2,TAB3:TAK1 [cytosol] + TNF:TNFR1:TRADD:TRAF2:BIRC2/3:K63polyUB-RIP1:LUBAC [plasma membrane]
Outputs: TNF:TNFR1:TRADD:TRAF2:K63polyUb-RIP1:LUBAC:BIRC2/3:TAB1:TAK1:TAB2/3 [plasma membrane]
Inhibited by: RIPK1 deubiquitinases [cytosol]
Where:
  TAB1:TAB2,TAB3:TAK1 = complex of TAB2,TAB3, TAB1, MAP3K7
  TAB2,TAB3 = any of TAB2, TAB3
  TNF:TNFR1:TRADD:TRAF2:K63polyUb-RIP1:LUBAC:BIRC2/3:TAB1:TAK1:TAB2/3 = complex of TAB1:TAB2,TAB3:TAK1, TNF:TNFR1:TRADD:TRAF2:BIRC2/3:K63polyUB-RIP1:LUBAC
Evidence (PubMed): 16543241, 16953224, 16260783

Genes (29): BIRC2, BIRC3, CHUK, CYLD, IKBKB, IKBKG, MAP3K7, OPTN, OTUD1, OTUD7B, RACK1, RBCK1, RIPK1, RNF31, SHARPIN, SPATA2, TAB1, TAB2, TAB3, TNF, TNFAIP3, TNFRSF1A, TRADD, TRAF1, TRAF2, USP2, USP21, USP4, XIAP

Name of the pathway: TNFR1-induced NF-kappa-B signaling pathway
Reactome R-HSA-5357956; GO: canonical NF-kappaB signal transduction (GO:0007249)

Parent pathway: TNF signaling

Activation of tumor necrosis factor receptor 1 (TNFR1) can trigger multiple signal transduction pathways to induce inflammation, cell proliferation, survival or cell death (Ward C et al. 1999; Micheau O and Tschopp J 2003; Widera D et al. 2006). Whether a TNF-α-stimulated cell will survive or die is dependent on the cellular context. TNF-α-induced signals lead to the activation of transcriptional factors such as nuclear factor-kappa B (NFkappaB) and activator protein-1 (AP1) (Ward C et al. 1999; Widera D et al. 2006; Tsou HK et al. 2012).
The binding of TNF-α to TNFR1 leads to recruitment of the adapter protein TNFR1-associated death domain (TRADD) and of receptor‑interacting protein 1 (RIPK1). TRADD subsequently recruits also TNF receptor-associated factor 2 (TRAF2). RIPK1 is promptly K63-polyubiquitinated which results in the recruitment of the TAB2:TAK1 complex and the IkB kinase (IKK) complex to TNFR1. The activated IKK complex mediates phosphorylation of the inhibitor of NFkappaB (IkB), which targets IkB for ubiquitination and subsequent degradation. Released NFkappaB induces the expression of a variety of genes including inflammation-related genes and anti-apoptotic genes encoding proteins such as inhibitor of apoptosis proteins cIAP1/2, Bcl-2, Bcl-xL or cellular FLICE-like inhibitory protein (FLIP) (Blonska M et al. 2005; Ea CK et al. 2006; Wu CJ et al. 2006; Chen C et al. 2000; Manna SK et al. 2000; Kreuz S et al. 2001; Micheau O et al. 2001). NFkB-mediated inhibition of cell death also involves attenuating TNF-induced activation of c-Jun activating kinase (JNK). Whereas transient activation of JNK upon TNF treatment is associated with cellular survival, prolonged JNK activation contributes to cell death. However, as caspases activate JNK quite efficiently, JNKs are also regularly stimulated in course of apoptosis without being essential for cell death (Wicovsky A et al. 2007). AP1-mediated gene induction results from activation of JNK via TRAF2 (not shown here) (Tsou HK et al. 2012). While pro-survival signaling is initiated and regulated via the activated TNFR1 receptor complex at the cell membrane, cell death signals are induced by internalization-associated fashion upon the release of RIPK1 from the membrane complex (Micheau O and Tschopp J 2003; Schneider-Brachert W et al. 2004; Tchikov V et al. 2011).
TNFR1-mediated transcriptional activity of NFkB is both antiapoptotic and highly proinflammatory and thus must be tightly regulated to prevent constitutive activation that leads to persistent inflammation and cancer (Ward C et al. 1999; Fujihara S et al. 2002; Pekalski J et al. 2013; Kankaanranta H et al. 2014; Shukla S and Gupta S 2004; Jackson-Bernitsas DG et al. 2007; Zhang JY et al. 2007). Multiple mechanisms normally ensure the proper control of NFkappaB activation including two negative feedback loops mediated by NFkappaB inducible inhibitors, IkB-alpha (NFKBIA) and ubiquitin-editing protein A20 (He KL & Ting AT 2002; Wertz IE et al. 2004; Vereecke L et al. 2009; Pekalski J et al. 2013).
Evidence (PubMed): 11463813, 12887920, 15357952, 11813164, 24587316, 16953224, 15258597, 16603398, 11359904, 15131058, 16260783, 19643665, 22711527, 9933632, 17440097, 17121845, 17306544, 12167698, 10733571, 21144616, 16987412, 24324544, 16547522, 10954916